# C1x-C5x:*-O5x:C1x+N1y-C1x+N1y; C5x-C1x:O5x-*:C1y+N1y-C1y+N1y
KEGG reaction class RC02409 (atom-type changes at the reaction centre, the different atoms and the matched atoms)

## Substrate-product pairs
* Lupanine / 17-Oxosparteine

## Reactions
* 17-Oxosparteine <=> Lupanine (R09049)

## Pathways
* Tropane, piperidine and pyridine alkaloid biosynthesis (rn00960)
